PAWR (Homo sapiens): relations recorded in Comparative Toxicogenomics Database
Pathway Commons computed the links between genes from records about chemicals. Many just mean that two genes share a chemical or a treatment in the cited papers.

PAWR has its expression controlled by BRCA1 [PMID 25522274]; EGF [PMID 24758408]; FGF2 [PMID 37664457]; NOG [PMID 27188386].
PAWR is affected by (-)-demecolcine [PMID 23649840]; 17beta-estradiol [PMID 20106945, 20945400, 24758408]; 4-phenylbutyric acid [PMID 14583596]; Aflatoxin B2 alpha [PMID 30157460]; Arsenic Trioxide [PMID 16966277]; Enterolactone [PMID 19167446]; FR900359 [PMID 37730182]; LY294002 [PMID 24144893]; N(alpha)-methyl-L-tryptophan [PMID 31054353]; NS-398 [PMID 10833474]; S-(1,2-dichlorovinyl)-L-cysteine [PMID 35811015]; SC-58125 [PMID 10833474]; Silver [PMID 26014281]; Vitamin E [PMID 19244175]; acrolein [PMID 32699268]; aflatoxin B1 [PMID 27153756]; all-trans-retinoic acid [PMID 12644474]; alpha-pinene [PMID 32699268]; aristolochic acid A [PMID 33212167]; beauvericin [PMID 29203277]; bendamustine [PMID 12948851]; benzo[a]pyrene [PMID 30157460]; benzo[a]pyrene diol epoxide I [PMID 19150397, 20018196]; bisphenol A [PMID 37567409]; caffeine [PMID 35688186].
PAWR is affected by cisplatin [PMID 18172885, 20705681, 27392435]; cladribine [PMID 12948851]; cobalt dichloride [PMID 19376846]; copper(II) sulfate [PMID 19549813]; coumestrol [PMID 19167446]; cyclosporin A [PMID 20106945, 25562108]; dorsomorphin [PMID 27188386]; hydrogen peroxide [PMID 23410634]; irinotecan [PMID 20185912]; isotretinoin [PMID 20436886]; ivermectin [PMID 32959892]; leflunomide [PMID 28988120]; lipopolysaccharide [PMID 35811015]; menadione [PMID 23410634]; mercury dibromide [PMID 26272509, 27188386]; methylarsonous acid [PMID 23487506]; methylmercury chloride [PMID 23179753, 26272509, 27188386, 28001369]; nimesulide [PMID 10833474]; ozone [PMID 32699268]; paclitaxel [PMID 20705681]; paracetamol [PMID 27761495, 33387578]; perfluorooctanoic acid [PMID 26879310]; phenobarbital [PMID 19159669]; phenylmercury acetate [PMID 26272509, 27188386]; potassium chromate [PMID 22714537].
PAWR is affected by raloxifene hydrochloride [PMID 20945400]; sodium arsenite [PMID 16966277, 29361514, 34032870]; sulindac sulfide [PMID 10833474]; sunitinib [PMID 31533062]; temozolomide [PMID 31758290]; tert-butyl hydroperoxide [PMID 23410634]; tetrahydropalmatine [PMID 20109541]; triadimefon [PMID 26705709]; trichostatin A [PMID 24935251]; valproic acid [PMID 23179753, 25979313, 27188386, 28001369, 29154799]; volatile organic compound [PMID 32699268].